(Gal)6 (GlcNAc)8 (Man)3
KEGG glycan G04940

[Properties]
* Mass: 3102.9
* Composition: (Gal)6 (GlcNAc)8 (Man)3

[Cross-references]
* CCSD
* GlyTouCan: G57075KG
* JCGGDB: JCGG-STR011308
